# Protein glutamate
KEGG compound C00614
Also called: Protein L-glutamate

[Properties]
  Formula: C6H8N2O4R2

[Reactions]
  Protein glutamine + H2O <=> Protein glutamate + Ammonia (R02622, EC 3.5.1.44)
  S-Adenosyl-L-methionine + Protein glutamate <=> S-Adenosyl-L-homocysteine + Protein glutamate methyl ester (R02623, EC 2.1.1.80)
  Protein glutamate methyl ester + H2O <=> Protein glutamate + Methanol (R02624, EC 3.1.1.61)

[Comment]
  Generic compound in reaction hierarchy

[Cross-references]
  PubChem: 3888
